MNXR99612: Folate transport via proton simport

Reaction: PMF (MNXM01) [side 1] + folate (MNXM617) [side 1] = PMF (MNXM01) [side 2] + folate (MNXM617) [side 2]
Mass and charge balanced. Transport between compartments.
Compounds:
- PMF (MNXM01; mnx:PMF), H, charge 1, SMILES [H+]
- folate (MNXM617; chebi:62501), C19H17N7O6, charge -2, SMILES NC1=NC2=C(N=C(CNC3=CC=C(C(=O)N[C@@H](CCC(=O)[O-])C(=O)[O-])C=C3)C=N2)C(=O)N1

The same reaction in each source database:
- BiGG FOLt (Folate transport via proton simport): H+ [cytosol] + Folate [cytosol] = H+ [extracellular] + Folate [extracellular]
- Rhea 70159: folate(in) + H(+)(in) = folate(out) + H(+)(out)
- ModelSEED rxn05255 (folate transport via proton simport; FOLt): H+ [outside] + Folate [outside] = H+ [inside] + Folate [inside]
- VMH FOLTle: h [extracellular] + Folate [extracellular] => h [cytosol] + Folate [cytosol]
- VMH FOLt: h [extracellular] + Folate [extracellular] => h [cytosol] + Folate [cytosol]
- VMH FOLtpp: h [periplasm] + Folate [periplasm] => h [cytosol] + Folate [cytosol]
